Pathway figure: Fangchinoline inhibits the growth and invasive potential of gastric cancer cells by inhibiting the PI3K/Akt pathway
Paper: Fangchinoline targets PI3K and suppresses PI3K/AKT signaling pathway in SGC7901 cells. FENG TIAN, et al. Int J Oncol. 2015 Jun;46(6):2355-2363. PMC4441295, F5
Automatic matches of the figure's words to Homo sapiens gene names (unchecked): GSK3B, MMP9, MMP2, CDK2, BAX

Caption: Fangchinoline inhibits the growth and invasive potential of gastric cancer cells by inhibiting the PI3K/Akt pathway. Fangchinoline effectively suppressed proliferation and invasion of gastric cells by inhibiting PI3K, then inhibiting the PI3K/Akt pathway.
